# benzyl alcohol O-benzoyltransferase
KEGG ortholog K19861
Symbol: BEBT, AMAT
EC: 2.3.1.196, 2.3.1.232

Functional classification:
- KEGG Orthology (KO) > Not Included in Pathway or Brite > Unclassified: metabolism > Enzymes with EC numbers
- Enzymes > 2. Transferases > 2.3  Acyltransferases > 2.3.1  Transferring groups other than aminoacyl groups > 2.3.1.196  benzyl alcohol O-benzoyltransferase
- Enzymes > 2. Transferases > 2.3  Acyltransferases > 2.3.1  Transferring groups other than aminoacyl groups > 2.3.1.232  methanol O-anthraniloyltransferase

Genes in model organisms:
- Arabidopsis thaliana (thale cress): AT5G17540
- Oryza sativa japonica (Japanese rice): 4326476, 4337762, 4342032, 4342820, 4343545, 4348049, AT1, 4349050

References:
- D'Auria JC et al. Characterization of an acyltransferase capable of synthesizing benzylbenzoate and other volatile esters in flowers and damaged leaves of Clarkia breweri. Plant Physiol 130:466-76 (2002) doi:10.1104/pp.006460
- Boatright J et al. Understanding in vivo benzenoid metabolism in petunia petal tissue. Plant Physiol 135:1993-2011 (2004) doi:10.1104/pp.104.045468
- Wang J and De Luca V. The biosynthesis and regulation of biosynthesis of Concord grape fruit esters, including 'foxy' methylanthranilate. Plant J 44:606-19 (2005) doi:10.1111/j.1365-313X.2005.02552.x
